Canonical Wnt signalling pathway
The Wnt Signalling Pathway: A Tailored Target in Cancer. Malvina Koni, et al. Int J Mol Sci. 2020 Oct;21(20):7697. PMC7589708, F1

The Canonical Wnt signalling pathway. (a) OFF STATE. In the absence of Wnt ligands, β-catenin moves to the “destruction complex” consisting of casein kinase 1α (CK1α), glycogen synthase kinase 3 β (GSK-3β) and two scaffolds: axis Inhibition (Axin), and adenomatous polyposis coli (APC). β-catenin undergoes phosphorylation at Ser45 residue by CK1α and at Ser33, Ser37 and Thr41 residues by GSK-3β. Then, the E3 ubiquitin ligase β-transducin repeat-containing protein (βTrCP) marks β-catenin ubiquitination and proteasomal degradation. This prevents β-catenin nuclear accumulation while allowing chromatin compaction and Groucho-mediated promoter repression. (b) ON STATE. The Wnt ligands bind to frizzled (FZD) receptor and the low-density-lipoprotein-related protein 5/6 (LRP5/LRP6); this results in dishevelled (DVL) phosphorylation and β-catenin release from the “destruction complex”, allowing β-catenin accumulation and nuclear translocation. In the nucleus, the Groucho repressor undergoes displacement, allowing β-catenin to interact with T-cell factor/lymphoid enhancer factor (TCF/LEF), chromatin remodeling and transcription of genes such as c-myc and cyclin D1.
